Pathway: L-proline biosynthesis
Organism: Synechococcus sp. (strain CC9605)

Class: Amino-acid biosynthesis

Sub-pathway: L-glutamate 5-semialdehyde from L-glutamate
Step 1 of 2: Glutamate 5-kinase, gene proB (Syncc9605_1867), UniProt Q3AIH2, EC 2.7.2.11
  L-glutamate + ATP = L-glutamyl 5-phosphate + ADP [RHEA:14877]
  Location: Cytoplasm
  Evidence for the pathway: by sequence model
Step 2 of 2: Gamma-glutamyl phosphate reductase, gene proA (Syncc9605_1026), UniProt Q3AKU8, EC 1.2.1.41
  L-glutamate 5-semialdehyde + phosphate + NADP(+) = L-glutamyl 5-phosphate + NADPH + H(+) [RHEA:19541]
  Location: Cytoplasm
  Evidence for the pathway: by sequence model
